Xaa-Pro dipeptidyl-peptidase
EC 3.4.14.11
Class: Hydrolases > Acting on peptide bonds (peptidases) > Dipeptidyl-peptidases and tripeptidyl-peptidases
Also called: X-prolyl dipeptidyl aminopeptidase; PepX; X-prolyl dipeptidyl peptidase; X-Pro dipeptidyl-peptidase

Reaction
- Hydrolyses Xaa-Pro! bonds to release unblocked, N-terminal dipeptides from substrates including Ala-Pro!p-nitroanilide and (sequentially) Tyr-Pro!Phe-Pro!Gly-Pro!Ile

Comment
- The intracellular enzyme from Lactococcus lactis (190-kDa) is the type example of peptidase family S15. The reaction is similar to that catalysed by dipeptidyl-peptidase IV of animals

Orthologs
- X-Pro dipeptidyl-peptidase (pepX, K01281)

History
- EC 3.4.14.11 created 1996

References
- Zevaco C et al. Intracellular X-prolyl dipeptidyl peptidase from Lactococcus lactis spp. lactis: purification and properties. J Appl Bacteriol 68:357-366 (1990)
- Meyer-Barton EC et al. Cloning and sequence analysis of the X-prolyl-dipeptidyl-aminopeptidase gene (pepX) from Lactobacillus delbruckii ssp. lactis DSM7290. Appl Microbiol Biotechnol 40:82-9 (1993) PMID:7765315
- Habibi-Najafi MB and Lee BH. Purification and characterization of X-prolyl dipeptidyl peptidase from Lactobacillus casei subsp. casei LLG. Appl Microbiol Biotechnol 42:280-6 (1994) PMID:7765768
- Chich JF et al. Preparation of bacterial X-prolyl dipeptidyl aminopeptidase and its stabilization by organic cosolvents. Anal Biochem 224:245-9 (1995) PMID:7710078
- Chich J-F et al. Identification of the active site serine of the X-prolyl aminopeptidase from Lactococcus lactis. FEBS Lett 314:139-142 (1995)
